Cxcr2: innate immunity interactions
Curated in InnateDB. Organism: Mus musculus.

- CXCL1 interacts with Cxcr2 (physical association). competition binding, fibroblast, kidney, PMID 8662882
- Cxcr2 interacts with Cxcl1 (physical association). competition binding, fibroblast, embryonic fibroblast cell line, PMID 7890604; competition binding, fibroblast, kidney, PMID 8662882
- Cxcr2 interacts with Cxcl2 (physical association). competition binding, embryonic kidney cell line, PMID 7636264; competition binding, PMID 15723811
- Stat4 interacts with Cxcr2 (transcriptional regulation; Cxcr2 dna). chromatin immunoprecipitation array, CD4-positive helper T cell, PMID 19710469